pathway: Propanoate metabolism

ModelSEED model template for mycobacteria. Each reaction is followed by the functional roles that bring it into a model.

H+ + Malonyl-CoA <=> CO2 + Acetyl-CoA (rxn00174; conditional)
Acetyl-CoA + Malonate <=> Acetate + Malonyl-CoA (rxn00534; conditional)
Acetate + Acetoacetyl-CoA <=> Acetyl-CoA + Acetoacetate (rxn00990; conditional)
  requires: Acetyl-CoA:acetoacetyl-CoA transferase, alpha subunit (EC 2.8.3.8) AND Acetyl-CoA:acetoacetyl-CoA transferase, beta subunit (EC 2.8.3.8)
H+ + Acetoacetate <=> CO2 + Acetone (rxn00995; conditional)
NADPH + H+ + Acetone <=> NADP + 2-Propanol (rxn01130; conditional)
  requires: isopropanol dehydrogenase (NADP+) (EC 1.1.1.80)
ATP + CoA + Succinate <=> ADP + Phosphate + Succinyl-CoA (rxn00285; conditional)
  requires: Succinyl-CoA ligase [ADP-forming] alpha chain (EC 6.2.1.5) AND Succinyl-CoA ligase [ADP-forming] beta chain (EC 6.2.1.5)
CoA + Succinate + GTP <=> Phosphate + GDP + Succinyl-CoA (rxn00306; conditional)
  requires: Succinyl-CoA ligase [GDP-forming] beta chain (EC 6.2.1.4) OR Succinyl-CoA ligase [GDP-forming] alpha chain (EC 6.2.1.4)
Methylisocitrate <=> Pyruvate + Succinate (rxn00289; conditional)
  requires: Methylisocitrate lyase (EC 4.1.3.30)
Pyruvate + Malonyl-CoA <=> Acetyl-CoA + Oxaloacetate (rxn00258; conditional)
H2O + Oxaloacetate + Propionyl-CoA => CoA + H+ + 2-Methylcitrate (rxn00679; conditional)
  requires: 2-methylcitrate synthase (EC 2.3.3.5)
Phosphate + Propionyl-CoA <=> CoA + Propionyl phosphate (rxn00670; conditional)
  requires: Phosphate acetyltransferase (EC 2.3.1.8)
ATP + Propionate <=> ADP + Propionyl phosphate (rxn00985; conditional)
  requires: Acetate kinase (EC 2.7.2.1) OR Propionate kinase (EC 2.7.2.15) OR Propionate kinase, propanediol utilization (EC 2.7.2.1) OR propionate kinase (EC 2.7.2.15)
H+ + D-methylmalonyl-CoA => CO2 + Propionyl-CoA (rxn00672; conditional)
  requires: Methylmalonyl-CoA decarboxylase, beta chain (EC 4.1.1.41) OR Methylmalonyl-CoA decarboxylase (EC 4.1.1.41) OR Methylmalonyl-CoA decarboxylase, alpha chain (EC 4.1.1.41)
ATP + CoA + Propionate <=> ADP + Phosphate + Propionyl-CoA (rxn00669; conditional)
  requires: (Acetyl-coenzyme A synthetase (EC 6.2.1.1) AND Propionate--CoA ligase (EC 6.2.1.17)) OR (Acetyl-CoA synthetase (ADP-forming) alpha chain (EC 6.2.1.13) AND Acetyl-CoA synthetase (ADP-forming) beta chain (EC 6.2.1.13))
Pyruvate + D-methylmalonyl-CoA <=> Oxaloacetate + Propionyl-CoA (rxn00678; conditional)
Propionate + Lactoyl-CoA <=> Propionyl-CoA + L-Lactate (rxn01056; conditional)
CoA + 2-Oxobutyrate <=> Formate + Propionyl-CoA (rxn04794; conditional)
  requires: Pyruvate formate-lyase (EC 2.3.1.54) OR 2-ketobutyrate formate-lyase (EC 2.3.1.-)
NAD + CoA + Propanal <=> NADH + H+ + Propionyl-CoA (rxn09944; conditional)
  requires: CoA-acylating propionaldehyde dehydrogenase
CoA + Propionyladenylate => AMP + H+ + Propionyl-CoA (rxn00675; conditional)
  requires: Acetyl-coenzyme A synthetase (EC 6.2.1.1)
H2O + 1-Aminocyclopropane-1-carboxylate <=> NH3 + 2-Oxobutyrate (rxn00738; conditional)
NAD + 2-Hydroxybutyrate <=> NADH + H+ + 2-Oxobutyrate (rxn00741; conditional)
  requires: L-lactate dehydrogenase (EC 1.1.1.27)
Glycerone-phosphate => Phosphate + 2-Oxopropanal (rxn00748; conditional)
  requires: Methylglyoxal synthase (EC 4.2.3.3)
NADPH + H+ + 2-Oxopropanal <=> NADP + Acetol (rxn01832; gapfilling)
NADH + H+ + 2-Oxopropanal <=> NAD + Acetol (rxn26144; gapfilling)
PPi + Propionyladenylate => ATP + H+ + Propionate (rxn00986; conditional)
  requires: Acetyl-coenzyme A synthetase (EC 6.2.1.1)
NAD + 1,2-Propanediol <=> NADH + H+ + L-Lactaldehyde (rxn01615; conditional)
  requires: Lactaldehyde reductase (EC 1.1.1.77) OR lactaldehyde reductase (EC 1.1.1.77)
NAD + L-Lactaldehyde <=> NADH + H+ + 2-Oxopropanal (rxn15341; gapfilling)
1,2-Propanediol => H2O + Propanal (rxn01709; conditional)
  requires: Propanediol dehydratase large subunit (EC 4.2.1.28) OR Propanediol dehydratase small subunit (EC 4.2.1.28) OR Propanediol dehydratase medium subunit (EC 4.2.1.28)
NADH + H+ + Propanal <=> NAD + Optal (rxn01710; conditional)
  requires: 1,3-propanediol dehydrogenase (EC 1.1.1.202)
H2O + D-methylmalonyl-CoA <=> CoA + H+ + Methylmalonate (rxn01995; conditional)
Lactoyl-CoA <=> H2O + Acrylyl-CoA (rxn02123; conditional)
beta-Alanyl-CoA <=> NH3 + Acrylyl-CoA (rxn02182; conditional)
3-Hydroxypropanoyl-CoA <=> H2O + Acrylyl-CoA (rxn02181; conditional)
  requires: Enoyl-CoA hydratase (EC 4.2.1.17)
NAD + CoA + 3-Oxo-2-methylpropanoate <=> NADH + H+ + L-methylmalonyl-CoA (rxn02424; conditional)
2-Methylcitrate <=> H2O + cis-2-Methylaconitate (rxn03060; conditional)
  requires: 2-methylcitrate dehydratase (EC 4.2.1.79) OR 2-methylcitrate dehydratase FeS dependent (EC 4.2.1.79)
Methylisocitrate <=> H2O + cis-2-Methylaconitate (rxn03061; conditional)
  requires: 2-methylisocitrate dehydratase (EC 4.2.1.99)
NADPH + H+ + 3-Oxopropionyl-CoA <=> NADP + 3-Hydroxypropanoyl-CoA (rxn03368; gapfilling)
CoA + H+ + Hydracrylic acid <=> H2O + 3-Hydroxypropanoyl-CoA (rxn02261; conditional)
  requires: 3-hydroxyisobutyryl-CoA hydrolase (EC 3.1.2.4)
NAD + Hydracrylic acid <=> NADH + H+ + 3-Oxopropanoate (rxn01174; conditional)
  requires: 3-hydroxypropionate dehydrogenase (EC 1.1.1.59)
NAD + CoA + 3-Oxopropanoate <=> NADH + CO2 + Acetyl-CoA (rxn00501; conditional)
  requires: Methylmalonate-semialdehyde dehydrogenase [inositol] (EC 1.2.1.27) OR Methylmalonate-semialdehyde dehydrogenase (EC 1.2.1.27)
NADP + CoA + 3-Oxopropanoate <=> NADPH + CO2 + Acetyl-CoA (rxn00502; conditional)
(R)-1,2-Propanediol => H2O + Propanal (rxn15324; gapfilling)
(S)-Propane-1,2-diol => H2O + Propanal (rxn15325; gapfilling)
NADP + CoA + 3-Oxopropanoate <=> NADPH + H+ + Malonyl-CoA (rxn00532; conditional)
L-Alanine + 3-Oxopropanoate <=> Pyruvate + beta-Alanine (rxn00656; conditional)
  requires: Omega-amino acid--pyruvate aminotransferase (EC 2.6.1.18)
2-Oxoglutarate + beta-Alanine <=> L-Glutamate + 3-Oxopropanoate (rxn00657; conditional)
3-Oxopropanoate <=> H2O + Propynoate (rxn01177; conditional)